A human disease entry

Genes
  DHFR (dihydrofolate reductase)

Pathways
  One carbon pool by folate (hsa00670)
  Folate biosynthesis (hsa00790)

Networks
  Folate metabolism (nt06038)

This disease is Dihydrofolate reductase deficiency.
KEGG disease H01197
Category: Inherited metabolic disorder

Dihydrofolate reductase (DHFR) deficiency is a recessive inborn error of metabolism characterized by megaloblastic anemia and cerebral folate deficiency, with variable neurological findings. It is caused by mutations in the DHFR gene.

Classification
  Human diseases in ICD-11 classification > 03 Diseases of the blood or blood-forming organs > Anaemias or other erythrocyte disorders > Nutritional or metabolic anaemias > 3A02  Folate deficiency anaemia
  Pathway-based classification of diseases > Cofactor/vitamin metabolism > nt06038  Folate metabolism

Cross-references
  ICD-11: 3A02.Y
  MeSH: C565095
  OMIM: 613839

References
  Watkins D and Rosenblatt DS. Update and new concepts in vitamin responsive disorders of folate transport and metabolism. J Inherit Metab Dis 35:665-70 (2012) PMID:22108709 [description, gene, drug]
  Wijesekara N. Dihydrofolate reductase mutations-associated megaloblastic anemia and cerebral folate deficiency. Clin Genet 79:507-8 (2011) PMID:21388369 [description, gene, drug]
  Banka S et al. Identification and characterization of an inborn error of metabolism caused by dihydrofolate reductase deficiency. Am J Hum Genet 88:216-25 (2011) PMID:21310276 [description, gene, drug]
